Organism: Saccharomyces cerevisiae (strain ATCC 204508 / S288c) (Baker's yeast)

Sub-pathway: D-glyceraldehyde 3-phosphate and glycerone phosphate from D-glucose
Step 1 of 4: Putative glucokinase-2, gene EMI2 (YDR516C), UniProt Q04409, EC 2.7.1.2
  D-glucose + ATP = D-glucose 6-phosphate + ADP + H(+) [RHEA:17825]
  Location: Cytoplasm
  Function: Putative glucokinase involved in phosphorylation of aldohexoses and glucose uptake (By similarity). Involved in sporulation. Required for the full activation of the early meiotic inducer IME1.
Step 1 of 4: Glucokinase-1, gene GLK1 (YCL040W), UniProt P17709, EC 2.7.1.2
  D-glucose + ATP => D-glucose 6-phosphate + ADP + H(+) [RHEA:17825] PMID:3072253
  Function: Two isoenzymes, hexokinase-1 and hexokinase-2, can phosphorylate keto- and aldohexoses in yeast, whereas a third isoenzyme, GLK, is specific for aldohexoses. All glucose phosphorylating enzymes are involved in glucose uptake.
  Evidence for the pathway: experimental (PMID:3072253)
Step 1 of 4: Hexokinase-1, gene HXK1 (YFR053C), UniProt P04806, EC 2.7.1.1
  a D-hexose + ATP => a D-hexose 6-phosphate + ADP + H(+) [RHEA:22740] PMID:332086
  D-fructose + ATP => D-fructose 6-phosphate + ADP + H(+) [RHEA:16125] PMID:332086
  D-glucose + ATP => D-glucose 6-phosphate + ADP + H(+) [RHEA:17825] PMID:332086
  Regulation: Subject to allosteric control. Substrate inhibition by ATP.
  Evidence for the pathway: curator inference (PMID:332086)
Step 1 of 4: Hexokinase-2, gene HXK2 (YGL253W), UniProt P04807, EC 2.7.1.1
  a D-hexose + ATP => a D-hexose 6-phosphate + ADP + H(+) [RHEA:22740] PMID:332086
  D-fructose + ATP => D-fructose 6-phosphate + ADP + H(+) [RHEA:16125] PMID:332086
  D-glucose + ATP => D-glucose 6-phosphate + ADP + H(+) [RHEA:17825] PMID:332086
  Regulation: Subject to allosteric control. Substrate inhibition by ATP.
  Evidence for the pathway: curator inference (PMID:332086)
Step 2 of 4: Glucose-6-phosphate isomerase, gene PGI1 (YBR196C), UniProt P12709, EC 5.3.1.9, 5.1.3.-
  alpha-D-glucose 6-phosphate <=> beta-D-fructose 6-phosphate [RHEA:11816] PMID:1730590, PMID:6572382
  alpha-D-glucose 6-phosphate <=> beta-D-glucose 6-phosphate [RHEA:16249] PMID:1730590, PMID:6572382
  alpha-D-fructose 6-phosphate <=> beta-D-fructose 6-phosphate [RHEA:85579] PMID:1730590
  alpha-D-mannose 6-phosphate <=> beta-D-mannose 6-phosphate [RHEA:85583] PMID:4570473
  D-glucose 6-phosphate <=> D-mannose 6-phosphate [RHEA:85575]
  Regulation: Strongly inhibited by the polyol (sugar alcohol) phosphate D-glucitol 6-phosphate (D-sorbitol 6-phosphate) (PubMed:30240188). Also inhibited by the polyol (sugar alcohol) phosphate D-ribitol 5-phosphate (PubMed:30240188).
  Location: Cytoplasm, cytosol
  Evidence for the pathway: curator inference
Step 3 of 4: ATP-dependent 6-phosphofructokinase subunit alpha, gene PFK1 (YGR240C), UniProt P16861, EC 2.7.1.11
  beta-D-fructose 6-phosphate + ATP = beta-D-fructose 1,6-bisphosphate + ADP + H(+) [RHEA:16109] PMID:6219673
  Cofactors: Mg(2+)
  Regulation: Allosterically activated by ADP, AMP, or fructose 2,6-bisphosphate, and allosterically inhibited by ATP or citrate.
  Location: Cytoplasm. Mitochondrion outer membrane; Peripheral membrane protein; Cytoplasmic side
  Evidence for the pathway: by sequence model
Step 3 of 4: ATP-dependent 6-phosphofructokinase subunit beta, gene PFK2 (YMR205C), UniProt P16862, EC 2.7.1.11
  beta-D-fructose 6-phosphate + ATP = beta-D-fructose 1,6-bisphosphate + ADP + H(+) [RHEA:16109] PMID:6219673
  Cofactors: Mg(2+)
  Regulation: Allosterically activated by ADP, AMP, or fructose 2,6-bisphosphate, and allosterically inhibited by ATP or citrate.
  Location: Cytoplasm. Mitochondrion outer membrane; Peripheral membrane protein; Cytoplasmic side
  Function: Catalyzes the phosphorylation of D-fructose 6-phosphate to fructose 1,6-bisphosphate by ATP, the first committing step of glycolysis.
  Evidence for the pathway: by sequence model
Step 4 of 4: Fructose-bisphosphate aldolase, gene FBA1 (YKL060C), UniProt P14540, EC 4.1.2.13
  beta-D-fructose 1,6-bisphosphate = D-glyceraldehyde 3-phosphate + dihydroxyacetone phosphate [RHEA:14729] PMID:2647491
  Cofactors: Zn(2+)
  Function: Catalyzes the aldol condensation of dihydroxyacetone phosphate (DHAP or glycerone-phosphate) with glyceraldehyde 3-phosphate (G3P) to form fructose 1,6-bisphosphate (FBP) in gluconeogenesis and the reverse reaction in glycolysis.

Sub-pathway: D-glyceraldehyde 3-phosphate from glycerone phosphate
Step 1 of 1: Triosephosphate isomerase, gene TPI1 (YDR050C), UniProt P00942, EC 5.3.1.1
  D-glyceraldehyde 3-phosphate = dihydroxyacetone phosphate [RHEA:18585]

Sub-pathway: pyruvate from D-glyceraldehyde 3-phosphate
Step 1 of 5: Glyceraldehyde-3-phosphate dehydrogenase 1, gene TDH1 (YJL052W), UniProt P00360, EC 1.2.1.12
  D-glyceraldehyde 3-phosphate + phosphate + NAD(+) => (2R)-3-phospho-glyceroyl phosphate + NADH + H(+) [RHEA:10300] PMID:3905788
  NADH + H2O => (6R)-NADHX [RHEA:57360] PMID:13174589, PMID:4371815
  NADH + H2O => (6S)-NADHX [RHEA:57364] PMID:13174589, PMID:4371815
  NADPH + H2O => (6R)-NADPHX [RHEA:57368] PMID:13174589, PMID:4371815
  NADPH + H2O => (6S)-NADPHX [RHEA:57372] PMID:13174589, PMID:4371815
  Location: Cytoplasm
  Evidence for the pathway: experimental (PMID:3905788)
Step 1 of 5: Glyceraldehyde-3-phosphate dehydrogenase 2, gene TDH2 (YJR009C), UniProt P00358, EC 1.2.1.12
  D-glyceraldehyde 3-phosphate + phosphate + NAD(+) => (2R)-3-phospho-glyceroyl phosphate + NADH + H(+) [RHEA:10300] PMID:3905788
  NADH + H2O => (6R)-NADHX [RHEA:57360] PMID:13174589, PMID:4371815
  NADH + H2O => (6S)-NADHX [RHEA:57364] PMID:13174589, PMID:4371815
  NADPH + H2O => (6R)-NADPHX [RHEA:57368] PMID:13174589, PMID:4371815
  NADPH + H2O => (6S)-NADPHX [RHEA:57372] PMID:13174589, PMID:4371815
  Location: Cytoplasm
  Function: Glyceraldehyde-3-phosphate dehydrogenase (GAPDH) involved in glycolysis and gluconeogenesis (PubMed:2999100). Catalyzes the reaction of glyceraldehyde-3-phosphate to 1,3 bis-phosphoglycerate (PubMed:3905788). The contribution of the TDH1, TDH2, and TDH3 to the total glyceraldehyde-3-phosphate dehydrogenase activity is 10-15, 25-30, and 50-60%, respectively (PubMed:3905788).
  Function: As a side activity, catalyzes the hydration of the nicotinamide ring of NADH or NADPH at the C6 position to give the corresponding hydrates, NADHX and NADPHX, which exist as R and S epimers, that cannot act as electron donors or acceptors and inhibit several dehydrogenases, making them toxic.
  Evidence for the pathway: experimental (PMID:3905788)
Step 1 of 5: Glyceraldehyde-3-phosphate dehydrogenase 3, gene TDH3 (YGR192C), UniProt P00359, EC 1.2.1.12
  D-glyceraldehyde 3-phosphate + phosphate + NAD(+) => (2R)-3-phospho-glyceroyl phosphate + NADH + H(+) [RHEA:10300] PMID:3905788
  NADH + H2O => (6R)-NADHX [RHEA:57360] PMID:13174589, PMID:4371815
  NADH + H2O => (6S)-NADHX [RHEA:57364] PMID:13174589, PMID:4371815
  NADPH + H2O => (6R)-NADPHX [RHEA:57368] PMID:13174589, PMID:4371815
  NADPH + H2O => (6S)-NADPHX [RHEA:57372] PMID:13174589, PMID:4371815
  Location: Cytoplasm. Mitochondrion
  Evidence for the pathway: experimental (PMID:3905788)
Step 2 of 5: Phosphoglycerate kinase, gene PGK1 (YCR012W), UniProt P00560, EC 2.7.2.3
  (2R)-3-phosphoglycerate + ATP = (2R)-3-phospho-glyceroyl phosphate + ADP [RHEA:14801] PMID:6254992
  Cofactors: Mg(2+)
  Location: Cytoplasm. Mitochondrion
  Function: Catalyzes one of the two ATP producing reactions in the glycolytic pathway via the reversible conversion of 1,3-diphosphoglycerate to 3-phosphoglycerate (PubMed:6254992). Both L- and D- forms of purine and pyrimidine nucleotides can be used as substrates, but the activity is much lower on pyrimidines (By similarity). Negatively regulates the biosynthesis of acetyl-CoA from pyruvate in the mitochondrion (By similarity).
  Evidence for the pathway: curator inference (PMID:6254992)
Step 3 of 5: Phosphoglycerate mutase 1, gene GPM1 (YKL152C), UniProt P00950, EC 5.4.2.11
  (2R)-2-phosphoglycerate = (2R)-3-phosphoglycerate [RHEA:15901] PMID:1386023
  Regulation: Inhibited by inositol hexakisphosphate and benzene tri-, tetra- and hexacarboxylates.
  Location: Cytoplasm. Mitochondrion outer membrane; Peripheral membrane protein; Cytoplasmic side. Mitochondrion intermembrane space
Step 3 of 5: Phosphoglycerate mutase 2, gene GPM2 (YDL021W), UniProt Q12008, EC 5.4.2.11
  (2R)-2-phosphoglycerate = (2R)-3-phosphoglycerate [RHEA:15901]
  Location: Cytoplasm
  Function: Could be non-functional.
Step 3 of 5: Phosphoglycerate mutase 3, gene GPM3 (YOL056W), UniProt Q12326, EC 5.4.2.11
  (2R)-2-phosphoglycerate = (2R)-3-phosphoglycerate [RHEA:15901]
  Function: Could be non-functional.
Step 4 of 5: Enolase 1, gene ENO1 (YGR254W), UniProt P00924, EC 4.2.1.11
  (2R)-2-phosphoglycerate = phosphoenolpyruvate + H2O [RHEA:10164]
  Cofactors: Mg(2+)
  Location: Cytoplasm
Step 4 of 5: Enolase 2, gene ENO2 (YHR174W), UniProt P00925, EC 4.2.1.11
  (2R)-2-phosphoglycerate = phosphoenolpyruvate + H2O [RHEA:10164]
  Cofactors: Mg(2+)
  Location: Cytoplasm
Step 4 of 5: Enolase-related protein 1, gene ERR1 (YOR393W), UniProt P0CX10, EC 4.2.1.11
  (2R)-2-phosphoglycerate = phosphoenolpyruvate + H2O [RHEA:10164]
  Cofactors: Mg(2+)
Step 4 of 5: Enolase-related protein 2, gene ERR2 (YPL281C), UniProt P0CX11, EC 4.2.1.11
  (2R)-2-phosphoglycerate = phosphoenolpyruvate + H2O [RHEA:10164]
  Cofactors: Mg(2+)
Step 4 of 5: Enolase-related protein 3, gene ERR3 (YMR323W), UniProt P42222, EC 4.2.1.11
  (2R)-2-phosphoglycerate = phosphoenolpyruvate + H2O [RHEA:10164]
  Cofactors: Mg(2+)
Step 5 of 5: Pyruvate kinase 1, gene CDC19 (YAL038W), UniProt P00549, EC 2.7.1.40
  pyruvate + ATP = phosphoenolpyruvate + ADP + H(+) [RHEA:18157] PMID:10413488
  Cofactors: Mg(2+), K(+)
  Regulation: The activity is regulated by glucose levels. Activated by fructose-1,6-bisphosphate.
Step 5 of 5: Pyruvate kinase 2, gene PYK2 (YOR347C), UniProt P52489, EC 2.7.1.40
  pyruvate + ATP = phosphoenolpyruvate + ADP + H(+) [RHEA:18157]
  Cofactors: Mg(2+), K(+)
  Regulation: Not activated by fructose-1,6-bisphosphate.
  Function: May be used by cells under conditions in which the level of glycolytic flux is very low.

Pathway: glycolysis (carbohydrate degradation) in Saccharomyces cerevisiae (strain ATCC 204508 / S288c) (Baker's yeast).
